Menaquinone biosynthesis in Streptomyces coelicolor (strain ATCC BAA-471 / A3(2) / M145)

Class: Quinol/quinone metabolism

Member: Aminodeoxyfutalosine deaminase, gene SCO5662, UniProt O86737, EC 3.5.4.40
  6-amino-6-deoxyfutalosine + H2O + H(+) = futalosine + NH4(+) [RHEA:40075] PMID:24083939
  Cofactors: Zn(2+)
  Function: Catalyzes the deamination of aminodeoxyfutalosine (AFL) into futalosine (FL), a step in the biosynthesis of menaquinone (MK, vitamin K2).
  Evidence for the pathway: experimental (PMID:24083939)
Member: Chorismate dehydratase, gene mqnA (SCO4506), UniProt Q9L0T8, EC 4.2.1.151
  chorismate = 3-[(1-carboxyvinyl)-oxy]benzoate + H2O [RHEA:40051]
  Function: Catalyzes the dehydration of chorismate into 3-[(1-carboxyvinyl)oxy]benzoate, a step in the biosynthesis of menaquinone (MK, vitamin K2).
  Evidence for the pathway: experimental (PMID:18801996)
Member: Futalosine hydrolase, gene mqnB (SCO4327), UniProt Q9KXN0, EC 3.2.2.26
  futalosine + H2O = dehypoxanthine futalosine + hypoxanthine [RHEA:25904] PMID:21098241
  Function: Catalyzes the hydrolysis of futalosine (FL) to dehypoxanthine futalosine (DHFL) and hypoxanthine, a step in the biosynthesis of menaquinone (MK, vitamin K2). Does not accept aminodeoxyfutalosine (AFL) as a substrate.
  Evidence for the pathway: experimental (PMID:18801996, PMID:21098241)
Member: Cyclic dehypoxanthine futalosine synthase, gene mqnC (SCO4550), UniProt Q9XAP2, EC 1.21.98.1
  dehypoxanthine futalosine + S-adenosyl-L-methionine = cyclic dehypoxanthinylfutalosinate + 5'-deoxyadenosine + L-methionine + H(+) [RHEA:33083]
  Cofactors: [4Fe-4S] cluster
  Function: Radical SAM enzyme that catalyzes the cyclization of dehypoxanthine futalosine (DHFL) into cyclic dehypoxanthine futalosine (CDHFL), a step in the biosynthesis of menaquinone (MK, vitamin K2).
  Evidence for the pathway: experimental (PMID:18801996)
Member: 1,4-dihydroxy-6-naphtoate synthase, gene mqnD (SCO4326), UniProt Q9KXN1, EC 4.1.99.29
  cyclic dehypoxanthinylfutalosinate = 1,4-dihydroxy-6-naphthoate + dihydroxyacetone [RHEA:33087]
  Function: Catalyzes the conversion of cyclic dehypoxanthine futalosine (cyclic DHFL) into 1,4-dihydroxy-6-naphthoate, a step in the biosynthesis of menaquinone (MK, vitamin K2).
  Evidence for the pathway: experimental (PMID:18801996)
Member: Aminodeoxyfutalosine synthase, gene mqnE (SCO4494), UniProt Q8CJT5, EC 2.5.1.120
  3-[(1-carboxyvinyl)-oxy]benzoate + S-adenosyl-L-methionine + H2O = 6-amino-6-deoxyfutalosine + hydrogencarbonate + L-methionine + H(+) [RHEA:33075]
  Cofactors: [4Fe-4S] cluster
  Evidence for the pathway: by sequence model

Sub-pathway: menaquinol from 1,4-dihydroxy-2-naphthoate
Step 2 of 2: Demethylmenaquinone methyltransferase, gene menG (SCO4556), UniProt Q9XAP8, EC 2.1.1.163
  a 2-demethylmenaquinol + S-adenosyl-L-methionine = a menaquinol + S-adenosyl-L-homocysteine + H(+) [RHEA:42640]
  Evidence for the pathway: by sequence model
